(1,3)-beta-xylobiose (cpd23817) in ModelSEED biochemistry

formula C10H18O9, charge 0, mass 282.0; SMILES OC1OC[C@@H](O)[C@H](O[C@@H]2OC[C@@H](O)[C@H](O)[C@H]2O)[C@H]1O; InChIKey FVPQAMUWCNJRQW-FBHRDZBFSA-N

MetaCyc CPD-13290

Formed in:
- H2O [inside] + ATP [inside] + (1,3)-beta-xylobiose [outside] => ADP [inside] + Phosphate [inside] + H+ [inside] + (1,3)-beta-xylobiose [inside] (rxn18514, EC 3.6.3.18)
- H2O + 13-BETA-D-XYLANS <=> (1,3)-beta-xylobiose + (1,3)-beta-xylotriose + (1,3)-beta-xylotetraose (rxn45273, EC 3.2.1.32)